Organism: Staphylococcus aureus (strain COL)

Sub-pathway: deamido-NAD(+) from nicotinate D-ribonucleotide
Step 1 of 1: Probable nicotinate-nucleotide adenylyltransferase, gene nadD (SACOL1650), UniProt Q5HFG7, EC 2.7.7.18
  nicotinate beta-D-ribonucleotide + ATP + H(+) = deamido-NAD(+) + diphosphate [RHEA:22860]
  Evidence for the pathway: by sequence model

Sub-pathway: NAD(+) from deamido-NAD(+) (ammonia route)
Step 1 of 1: NH(3)-dependent NAD(+) synthetase, gene nadE (SACOL1974), UniProt Q5HEK9, EC 6.3.1.5
  deamido-NAD(+) + NH4(+) + ATP = AMP + diphosphate + NAD(+) + H(+) [RHEA:21188]
  Evidence for the pathway: by sequence model

Pathway: NAD(+) biosynthesis (cofactor biosynthesis) in Staphylococcus aureus (strain COL).
